PPM1G (protein phosphatase, Mg2+/Mn2+ dependent 1G)
Homo sapiens, PhosphoSitePlus regulatory sites

Protein type: EC 3.1.3.16; Motility/polarity/chemotaxis; PHOSPHATASE; Protein phosphatase, Ser/Thr (non-receptor); Spliceosome
UniProt: O15355

Modified sites with a known effect (1):
- S183 phosphorylation: GTGEEPGsQGLNGEA | function: molecular association, regulation | other binding: RNA (induced) | PMID 26324325
